Pathway: protoheme biosynthesis
Organism: Streptococcus pneumoniae (strain 70585)

Class: Porphyrin-containing compound metabolism

Member: Coproporphyrin III ferrochelatase, gene cpfC (SP70585_1048), UniProt C1C6Y5, EC 4.99.1.9
  coproporphyrin III + Fe(2+) => Fe-coproporphyrin III + 2 H(+) [RHEA:49572]
  Location: Cytoplasm
  Evidence for the pathway: by sequence model
